Fructose and mannose metabolism in Escherichia coli DH5[alpha]
Subsystem of iEC1368_DH5a, a genome-scale metabolic model of Escherichia coli DH5[alpha]. It holds 1 reaction and 1 gene.
The model file names no subsystems; reactions are grouped by the subsystem or pathway that their identifiers have in BiGG, VMH, KEGG or MetaCyc, so a group may be only a fragment of its pathway.

reaction | equation | compartment | EC | gene rule | PMID
D sorbitol dehydrogenase  D fructose producing | NAD+ + D-Sorbitol <=> D-Fructose + H+ + NADH | cytosol | 1.1.1.14, 1.1.1.15 | YjjN [locus_2437] | -